Possible Homo sapiens genes, matched automatically to the figure's text: SHARPIN, RNF31, EYA1, EYA2, PTEN
Possible Mus musculus genes, matched automatically to the figure's text: Sharpin, Rnf31, Eya1, Eya2, Pten

Caption: (A) SHARPIN inhibits integrin activation by binding to the α-integrin cytoplasmic domain and preventing binding of the integrin activator TALIN. In addition, SHARPIN is part of LUBAC, which is required for activation of the canonical NF-κB pathway. We now demonstrate that integrin and RNF31 binding are mutually exclusive as they are mediated by partially overlapping binding sites within the SHARPIN UBL domain. (B) An overview of SHARPIN interactions and how these interactions affect diverse signaling pathways. SHARPIN is depicted schematically with its functional domains (an N-terminal PH domain, a central UBL domain and a C-terminal NZF domain). The UBL domain is a multi-faceted protein interaction hub that has been shown to interact with a number of proteins, highlighted in yellow bars. These interactions each have specific functional consequences, highlighted in green bars. In addition, the N-terminal PH domain of SHARPIN mediates SHARPIN homodimerization and the C-terminal NZF domain is required for LUBAC function.
Paper: Mutually Exclusive Roles of SHARPIN in Integrin Inactivation and NF-κB Signaling. Nicola De Franceschi, et al. PLoS One. 2015;10(11):e0143423. PMC4658161, F7
Pathway figure: Mutually Exclusive Roles of SHARPIN in Integrin Inactivation and NFKB Signaling
